Heme A biosynthesis in Bacillus thuringiensis subsp. konkukian (strain 97-27)

Class: Porphyrin-containing compound metabolism

Sub-pathway: heme A from heme O
Step 1 of 1: Heme A synthase, gene ctaA (BT9727_3689), UniProt Q6HEL8, EC 1.17.99.9
  Fe(II)-heme o + 2 A + H2O => Fe(II)-heme a + 2 AH2 [RHEA:63388]
  Cofactors: heme b
  Location: Cell membrane; Multi-pass membrane protein
  Function: Catalyzes the conversion of heme O to heme A by two successive hydroxylations of the methyl group at C8. The first hydroxylation forms heme I, the second hydroxylation results in an unstable dihydroxymethyl group, which spontaneously dehydrates, resulting in the formyl group of heme A.
  Evidence for the pathway: by sequence model
